Relations of Homo sapiens CATSPER3 in Comparative Toxicogenomics Database, through Pathway Commons
Gene-to-gene relations here were derived automatically, often by joining two papers through a shared chemical. They need not mean that one gene acts on the other.

CATSPER3 is affected by CGP 52608 [PMID 28238834]; O-methyleugenol [PMID 32234424]; quercetin [PMID 21632981]; sunitinib [PMID 31533062].
CATSPER3 is in a complex with RORA.